Pathway figure: Emerging Importance of Tyrosine Kinase Inhibitors against Cancer: Quo Vadis to Cure?
Paper: Emerging Importance of Tyrosine Kinase Inhibitors against Cancer: Quo Vadis to Cure?. Raj Kumar Mongre, et al. Int J Mol Sci. 2021 Nov;22(21):11659. PMC8584061, F4
Candidate Homo sapiens genes, from OCR of the figure and alias matching: EGFR, FGFR1, RET, CBL, PTPN11, RAC1, ERBB2, FGFR2, ROS1, ERRFI1, ERBB3, JAK2, FGFR3, ALK, KRAS, MAPK1, PTEN, ERBB4, FGFR4, FLT3, SOS1, HRAS, ARAF, MAP2K1, RASA1, PIK3CA, KIT, NTRK1, NF1, BRAF, PIK3R1, PDGFRA, IGF1R, NTRK2, RIT1

Caption: RTKs involvement in the RAS carcinogenic pathway. (A,B): Most RTKs in different malignancies have undergone mutational alterations (data was retrieved from cBioPortal patient cancer databank). In each pathway, RTKs including other oncodrivers were highly mutated and modulated a number of oncogenic mechanisms which promote tumor initiation, invasiveness, and tumor burden spread in several cancers.
